Automatic matches of the figure's words to Homo sapiens gene names (unchecked): CD8A, CD8B, CD4

Caption: Schematic representation of an mRNA-transfected DC. Endocytosed and phagocytosed material is usually presented in MHC class II to CD4+ helper T cells and can be cross-presented in MHC class I only under certain circumstances (not depicted). Proteins from the cytoplasm are, in contrast, primarily presented in MHC class I. mRNA can be introduced into cells by passive pulsing, relying on intrinsic and yet unknown means of uptake. It can be complexed with lipid reagents that mediate entry into the cytoplasm, or it can be transfected by electroporation. By applying a short electric pulse, pores in the cell membrane temporarily open, allowing entry of the RNA molecules. The transferred mRNA is then translated in the cytoplasm, and the encoded antigens are hence presented in a MHC class I context. By encoding signaling and targeting sequences (green) fused to the antigenic protein, this can also be directed towards the endosomal pathway, resulting in efficient MHC class II presentation.
Paper: Therapeutic Cancer Vaccination with Ex Vivo RNA-Transfected Dendritic Cells—An Update. Jan Dörrie, et al. Pharmaceutics. 2020 Feb;12(2):92. PMC7076681, F1
Pathway figure: An mRNA-transfected DC
